Pathway: L-alanine degradation via dehydrogenase pathway
Organism: Geobacillus stearothermophilus (Bacillus stearothermophilus)

Class: Amino-acid degradation

Sub-pathway: NH(3) and pyruvate from L-alanine
Step 1 of 1: Alanine dehydrogenase, gene ald, UniProt P17557, EC 1.4.1.1
  L-alanine + NAD(+) + H2O = pyruvate + NH4(+) + NADH + H(+) [RHEA:18405] PMID:2340274
  Location: Cytoplasm
  Function: Catalyzes the reversible reductive amination of pyruvate to L-alanine (Probable). A key factor in the assimilation of L-alanine as an energy source via the tricarboxylic acid cycle during sporulation (By similarity).
